Curated chemical-gene interactions, Comparative Toxicogenomics Database
Organism: Oncorhynchus mykiss

The compound results in decreased expression of mRNA:
- GCLC (PMID 20116453)

The compound affects the expression of mRNA:
- GPX1 (PMID 20116453)

Interactions in context:
- ALB protein inhibits the reaction [the compound results in decreased abundance of Glutathione] (PMID 16327069)

Compound: Copper Sulfate (MeSH D019327)
